# structural maintenance of chromosome 1
KEGG ortholog K06636
Symbol: SMC1

## Pathways
* Cell cycle (map04110)
* Cell cycle - yeast (map04111)
* Meiosis - yeast (map04113)
* Oocyte meiosis (map04114)

## Diseases
* Early infantile epileptic encephalopathy (H00606)
* Cornelia de Lange syndrome (H00631)

## Functional classification
* KEGG Orthology (KO) > Brite Hierarchies > Protein families: genetic information processing > Chromosome and associated proteins
* Chromosome and associated proteins > Eukaryotic type > Sister chromatid cohesion proteins > Cohesin complex
* Chromosome and associated proteins > Eukaryotic type > Meiosis-specific proteins > Cohesin complex and associated proteins

## Genes in model organisms
* Homo sapiens (human): SMC1B, SMC1A
* Mus musculus (house mouse): Smc1b, Smc1a
* Drosophila melanogaster (fruit fly): SMC1
* Caenorhabditis elegans (nematode): him-1
* Saccharomyces cerevisiae (budding yeast): SMC1
* Arabidopsis thaliana (thale cress): TTN8
* Rattus norvegicus (rat): Smc1b, Smc1a
* Danio rerio (zebrafish): smc1al, smc1a, smc1b
* Schizosaccharomyces pombe (fission yeast): psm1
* Oryza sativa japonica (Japanese rice): 4352932

## Cross-references
* COG: COG1196

## References
* Revenkova E et al. Cohesin SMC1 beta is required for meiotic chromosome dynamics, sister chromatid cohesion and DNA recombination. Nat Cell Biol 6:555-62 (2004) doi:10.1038/ncb1135
